C22967 + Cerotoyl-CoA <=> C22968 + CoA
KEGG reaction R13397

Equation
C22967 + Cerotoyl-CoA <=> C22968 + CoA

Compounds
  CoA (C00010, C21H36N7O16P3S)
  Cerotoyl-CoA (C21932, C47H86N7O17P3S)
  C22967 (C22967, C47H86N4O46P4(R1)(R2))
  C22968 (C22968, C73H136N4O47P4(R1)(R2))

Orthologs
  membrane-bound O-acyltransferase GUP1_2 (GUP1_2, K25162): budding yeast GUP1, GUP2; Arabidopsis AT1G57600
